Complex: AR-HDAC1-KAT5 complex
Species: Homo sapiens
Database: CORUM
Description: KAT5 (TIP60) directly acetylates the androgen receptor (AR), which is a requisite for Tip60-mediated transcription. The action of KAT5 on AR transactivation is counteracted by HDAC1. However, increasing amounts of KAT5 can compete and overcome the effects of HDAC1.
Synonyms: AR-HDAC1-Tip60 complex
Functions: nucleus; response to testosterone; positive regulation of DNA-templated transcription; cellular response to steroid hormone stimulus
Drugs: Using coimmunopreciptation experiments in LNCaP cells, it was shown that the (non-FDA approved) androgen Metribolone increases the association of these proteins with the AR-responsive PSA promoter (PMID: 11994312).
Cell line: LNCaP cells
Purification: coimmunoprecipitation
Reference: PMID 11994312

Subunits (3):
- KAT5 (lysine acetyltransferase 5): Histone acetyltransferase KAT5
- HDAC1 (histone deacetylase 1): Histone deacetylase 1
- AR (androgen receptor): Androgen receptor
